Pathway figure: Serum Metabolomics Benefits Discrimination Kidney Disease Development in Type 2 Diabetes Patients
Paper: Serum Metabolomics Benefits Discrimination Kidney Disease Development in Type 2 Diabetes Patients. Xiaofeng Peng, et al. Front Med (Lausanne). 2022;9:819311. PMC9126316, F4

Caption: Disturbed cysteine and methionine metabolism and hypotaurine metabolism pathway with significance identified from Metabanalyst in the comparison of DKD vs. DC, DKD-H vs. DKD-M. (A) Disturbed metabolic pathways were identified from the changed metabolites from the comparison of DKD vs. DC and DKD-H vs. DKD-M using serum samples. All matched pathways according to the p values from the pathway enrichment analysis and pathway impact values from the pathway topology analysis. The color of each node (varying from yellow to red) means the metabolites are in the data with different levels of significance, the size of each node represents the pathway impact values. (B) Altered serum metabolites in the cysteine and methionine metabolism pathway. The left square refers to the comparison of DKD vs. DC, the right square refers to the comparison of DKD-H vs. DKD-M. Red means upregulated more than 1.1 fold, Green means downregulated less than 0.91 fold, and gray means unchanged whose range between 0.91 and 1.1 in each comparison. (C) Altered serum metabolites in the hypotaurine metabolism pathway. Refer to (B) for the description of the figure.
